ModelSEED biochemistry: compounds

3-N4-ethenocytosine (cpd26348): formula C6H5N3O, charge 0, mass 135.0; SMILES O=c1[nH]ccc2nccn12; InChIKey GICKXGZWALFYHZ-UHFFFAOYSA-N; synonyms 3,N(4)-ethenocytosine; 3,N4-ethenocytosine; epsilonC; MetaCyc CPD0-1931
N1-methylguanine (cpd26349): formula C6H7N5O, charge 0, mass 165.0; SMILES Cn1c(N)nc2[nH]cnc2c1=O; InChIKey RFLVMTUMFYRZCB-UHFFFAOYSA-N; synonyms 1-methylguanine; 2-amino-1-methyl-1,9-dihydro-6H-purin-6-one; MetaCyc CPD0-1932
3-deoxy-D-glucose (cpd26350): formula C6H12O5, charge 0, mass 164.0; SMILES OC[C@H]1OC(O)[C@H](O)C[C@@H]1O; InChIKey RJDIFQMDPPUATQ-JMSAOHGTSA-N; MetaCyc CPD0-1936
3-O-methyl-d-glucose (cpd26351): formula C7H14O6, charge 0, mass 194.0; SMILES CO[C@@H]([C@H](O)[C@H](O)CO)[C@@H](O)C=O; InChIKey RMTFNDVZYPHUEF-XZBKPIIZSA-N; synonyms 3-methyl-glucose; Methylglucose; methylglucose; MetaCyc CPD0-1937
(2S)-2-amino-4-methylsulfonylbutanoic acid (cpd26353): formula C5H11NO4S, charge 0, mass 181.0; SMILES CS(=O)(=O)CCC([NH3+])C(=O)[O-]; InChIKey UCUNFLYVYCGDHP-UHFFFAOYSA-N; synonyms (S)-Amino-4-(methylsulphonyl)butyric acid; 2-Amino-4-(methylsulfonyl)butanoic acid; 2-amino-4-(methylsulfonyl)butanoic acid; Butanoic acid, 2-amino-4-(methylsulfonyl)-; DL-2-Amino-4-(methylsulfonyl)butanoic acid; DL-2-amino-4-(methylsulfonyl)butanoic acid; DL-Methionine sulfone; DL-methionine sulfone; MetaCyc CPD0-1940
4-aza-DL-leucine (cpd26354): formula C5H13N2O2, charge 1, mass 132.0; SMILES C[NH+](C)CC([NH3+])C(=O)[O-]; InChIKey KEZRWUUMKVVUPT-UHFFFAOYSA-O; MetaCyc CPD0-1941
L-Ala-D-Asp (cpd26355): formula C7H11N2O5, charge -1, mass 204.0; SMILES C[C@H]([NH3+])C(=O)N[C@H](CC(=O)[O-])C(=O)[O-]; InChIKey XAEWTDMGFGHWFK-IUYQGCFVSA-M; synonyms L-alanyl-D-aspartate; MetaCyc CPD0-1944
L-Ala-D-Gln (cpd26356): formula C8H15N3O4, charge 0, mass 217.0; SMILES CC([NH3+])C(=O)NC(CCC(=O)[O-])C(N)=O; InChIKey NKUHWWPUOXOIIR-UHFFFAOYSA-N; MetaCyc CPD0-1945
L-Ala-D-Met (cpd26357): formula C8H16N2O3S, charge 0, mass 220.0; SMILES CSCCC(NC(=O)C(C)[NH3+])C(=O)[O-]; InChIKey FSHURBQASBLAPO-UHFFFAOYSA-N; MetaCyc CPD0-1946
Imidodiphosphoric acid (cpd26358): formula H2NO6P2, charge -3, mass 177.0; SMILES O=P([O-])([O-])NP(=O)([O-])O; InChIKey GNGSOPFGGKKDQP-UHFFFAOYSA-K; synonyms CPD0-2041; imido-di-P; imido-diP; imidodiphosphate; MetaCyc CPD0-1947, CPD0-2041
5-bromo-4-chloro-3-indoxyl phosphate-p-toluidine (cpd26359): formula C15H13BrClN2O3P, charge -2, mass 417.626; SMILES Cc1ccc(N)cc1.O=P([O-])([O-])c1c[nH]c2ccc(Br)c(Cl)c12; InChIKey HHPDZBQWWBSKNL-UHFFFAOYSA-L; synonyms X Pi; MetaCyc CPD0-1948
lipid IV (cpd26360): MetaCyc CPD0-1949
1-Thioglycerol (cpd26361): formula C3H8O2S, charge 0, mass 108.0; SMILES OCC(O)CS; InChIKey PJUIMOJAAPLTRJ-UHFFFAOYSA-N; synonyms 3-mercapto-1,2-propanediol; alpha-monothioglycerol; MetaCyc CPD0-1951
(R)-2-aminobutanoic acid (cpd26362): formula C4H9NO2, charge 0, mass 103.0; SMILES CC[C@@H]([NH3+])C(=O)[O-]; InChIKey QWCKQJZIFLGMSD-GSVOUGTGSA-N; synonyms (R)-2-aminobutanoate; D-(-)-2-aminobutyric acid; D-2-aminobutanoate; D-2-aminobutyrate; D-2-aminobutyric acid; D-2-aminobuyrate; D-alpha-amino-N-butyrate; D-alpha-aminobutyric acid; MetaCyc CPD0-1952
1,3-dioxo-2-isoindolineethanesulfonate (cpd26363): formula C10H8NO5S, charge -1, mass 255.0; SMILES O=C1c2ccccc2C(=O)N1CCS(=O)(=O)[O-]; InChIKey GSLVEXPADWBUAC-UHFFFAOYSA-M; synonyms 1,3-dioxo-2-isoindolineethanesulfonic acid; 2-(1,3-dioxoisoindolin-2-yl)ethanesulfonate; MetaCyc CPD0-1957
4-methylmorpholine N-Oxide (cpd26364): formula C5H11NO2, charge 0, mass 118.0; SMILES C[N+]1([O-])CCOCC1; InChIKey LFTLOKWAGJYHHR-UHFFFAOYSA-N; MetaCyc CPD0-1961
UDP-MurNAc-L-Ala-D-Glu-L-Lys-D-Ala-D-Ala (cpd26365): formula C40H64N10O25P2, charge -2, mass 1148.0; SMILES CC(=O)N[C@H]1C(OP(=O)([O-])OP(=O)([O-])OC[C@H]2O[C@@H](n3ccc(=O)[nH]c3=O)[C@H](O)[C@@H]2O)O[C@H](CO)[C@@H](O)[C@@H]1O[C@H](C)C(=O)N[C@@H](C)C(=O)N[C@H](CCC(N)=O)C(=O)N[C@@H](CCCC[NH3+])C(=O)N[C@H](C)C(=O)N[C@H](C)C(=O)[O-]; InChIKey PWWCMVQDKUUTAE-RSDQZFLNSA-L; MetaCyc CPD0-1963
UDP-MurNAC-L-ala-D-Glu-meso-DAP-D-ala-D-ala (cpd26366): MetaCyc CPD0-1964
diacetyl-L-lys-D-ala-D-ala (cpd26367): formula C16H27N4O6, charge -1; SMILES CC(=O)NCCCC[C@H](NC(C)=O)C(=O)N[C@H](C)C(=O)N[C@H](C)C(=O)[O-]; InChIKey VIHGYLJIMMKSBR-BREBYQMCSA-M; synonyms Ac2-Lys-Ala-Ala; Ac2-Lys-D-Ala-D-Ala; Nalpha,Nepsilon-diacetyl-lysyl-D-alanyl-D-alanine; diacetyl-lysyl-D-alanyl-D-alanine; MetaCyc CPD0-1965; reaction: H2O + diacetyl-L-lys-D-ala-D-ala <=> D-Alanine + Nalpha,Nepsilon-diacetyl-lysyl-D-alanine (rxn41270)
diacetyl-L-lys-D-ala-D-lac (cpd26368): formula C16H26N3O7, charge -1; SMILES CC(=O)NCCCC[C@H](NC(C)=O)C(=O)N[C@H](C)C(=O)OC(C)C(=O)[O-]; InChIKey LOEWINUIHJAOMZ-IGQDVTDXSA-M; synonyms DiAc-L-Lys-D-Ala-D-Lac; Nalpha,Nepsilon-diacetyl-L-lysyl-D-alanyl-D-lactate; diacetyl-L-lysyl-D-alanyl-D-lactate; MetaCyc CPD0-1966
MOLYBDENUM(VI) ION (cpd26369): formula Mo, charge 6, mass 96.0; SMILES [Mo+6]; InChIKey HCNGUXXTNNIKCQ-UHFFFAOYSA-N; synonyms Mo6+; Molybdenum, ion (Mo(6+)); molybdenum(6+); MetaCyc CPD0-2009
2-Pyridaldehyde (cpd26370): formula C6H5NO, charge 0, mass 107.0; SMILES O=Cc1ccccn1; InChIKey CSDSSGBPEUDDEE-UHFFFAOYSA-N; synonyms 2-Picolinaldehyde; 2-Picolinealdehyde; 2-Pyridinecarbaldehyde; 2-Pyridinecarboxaldehyde; 2-Pyridylaldehyde; 2-Pyridylcarboxaldehyde; 2-formylpyridine; 2-picolinaldehyde; MetaCyc CPD-19751, CPD0-2011; ChEBI 73012; reaction: ATP + NADPH + H+ + Picolinic acid <=> NADP + PPi + AMP + 2-Pyridaldehyde (rxn56624)
2-Methylpyridine 1-oxide (cpd26371): formula C6H7NO, charge 0, mass 109.0; SMILES Cc1cccc[n+]1[O-]; InChIKey CFZKDDTWZYUZKS-UHFFFAOYSA-N; synonyms 2-Picoline-N-oxide; Picoline N-oxide; alpha-picoline N-oxide; MetaCyc CPD0-2012
2-(6-Amino-1-oxy-purin-9-yl)-5-hydroxymethyl-tetrahydro-furan-3,4-diol (cpd26372): formula C10H13N5O5, charge 0, mass 283.0; SMILES N=c1c2ncn([C@@H]3O[C@H](CO)[C@@H](O)[C@H]3O)c2ncn1O; InChIKey QHFLZHVITNUFMV-KQYNXXCUSA-N; synonyms 9-pentofuranosyl-9H-purin-6-amine 1-oxide; adenosine-N-oxide; MetaCyc CPD0-2013
N-alpha-acetyl-arginine (cpd26373): formula C8H16N4O3, charge 0, mass 216.0; SMILES CC(=O)NC(CCC[NH+]=C(N)N)C(=O)[O-]; InChIKey SNEIUMQYRCDYCH-UHFFFAOYSA-N; MetaCyc CPD0-2017
2beta-deoxy Kdo (cpd26374): formula C8H13O7, charge -1, mass 222.0; SMILES O=C([O-])[C@@H]1C[C@@H](O)[C@@H](O)C([C@H](O)CO)O1; InChIKey ANWKOKWAJKGXFO-WLDMJGECSA-M; MetaCyc CPD0-2019
4-amino-2-trifluoromethyl 5-hydroxymethylpyrimidine pyrophosphate (cpd26375): formula C6H5F3N3O7P2, charge -3, mass 353.0; SMILES Nc1nc(C(F)(F)F)ncc1COP(=O)([O-])OP(=O)([O-])[O-]; InChIKey UKNJCTHTCAKKNG-UHFFFAOYSA-K; synonyms CF3-HMP-PP; MetaCyc CPD0-2020
4-amino-2-methoxy-5-hydroxymethylpyrimidine pyrophosphate (cpd26376): formula C6H8N3O8P2, charge -3, mass 315.0; SMILES COc1ncc(COP(=O)([O-])OP(=O)([O-])[O-])c(N)n1; InChIKey GEPXPOUBHUUUNX-UHFFFAOYSA-K; synonyms MeO-HMP-PP; bacimethrin pyrophosphate; MetaCyc CPD0-2021; reaction: ATP + 2-methoxy-4-amino-5-hydroxymethylpyrimidine <=> AMP + H+ + 4-amino-2-methoxy-5-hydroxymethylpyrimidine pyrophosphate (rxn47735)
2'-methoxythiamin pyrophosphate (cpd26377): formula C12H17N4O8P2S, charge -1, mass 440.0; SMILES COc1ncc(C[n+]2csc(CCOP(=O)([O-])OP(=O)([O-])O)c2C)c(N)n1; InChIKey PWBCVHDHRGCQHM-UHFFFAOYSA-M; synonyms 2'-methoxythiamine pyrophosphate; MeO-TPP; MetaCyc CPD0-2022
gamma-thiomethyl glutamate (cpd26378): formula C6H10NO4S, charge -1, mass 193.0; SMILES CSC(CC([NH3+])C(=O)[O-])C(=O)[O-]; InChIKey LBNSWLUTRJJRJP-UHFFFAOYSA-M; MetaCyc CPD0-2023
3'-dAMP (cpd26379): formula C10H12N5O6P, charge -2, mass 331.0; SMILES Nc1ncnc2c1ncn2[C@@H]1O[C@H](COP(=O)([O-])[O-])C[C@H]1O; InChIKey XKFCKNDXVMFENB-BAJZRUMYSA-L; synonyms 3'-deoxyadenosine 5'-monophosphate; 3'-deoxyadenosine 5'-phosphate; 3'-deoxyadenosine-5'-monophosphate; 3'-deoxyadenosine-5'-phosphate; deoxyadenosine-phosphate; MetaCyc CPD0-2026
p-chlorophenylglyoxal (cpd26380): formula C8H5ClO2, charge 0, mass 168.0; SMILES O=CC(=O)c1ccc(Cl)cc1; InChIKey XVVGBFGMWMOBLB-UHFFFAOYSA-N; MetaCyc CPD0-2028
keto-omega-methylpantoyl lactone (cpd26381): formula C6H8O4, charge 0; SMILES CC1(C)C(=O)C(=O)OC1O; InChIKey GVGXGZKBPYMXEM-UHFFFAOYSA-N; synonyms 2-keto-4-hydroxy-3,3-dimethylvaleric acid-gamma-lactone; MetaCyc CPD0-2029
glycerophosphoinositol (cpd26382): MetaCyc CPD0-2031
2-Butenedioic acid, 2-fluoro-, (Z)- (cpd26383): formula C4HFO4, charge -2, mass 134.0; SMILES O=C([O-])/C=C(\F)C(=O)[O-]; InChIKey OISKHJXTRQPMQT-UPHRSURJSA-L; synonyms Fluorofumaric acid; Monofluorofumarate; fluorofumarate; fluorofumaric acid; monofluorofumarate; MetaCyc CPD0-2038
CPD0-2040 (cpd26385): formula H2AsO3, charge -1; SMILES [O-][As](O)O; InChIKey AQLMHYSWFMLWBS-UHFFFAOYSA-N; synonyms Arsenic trioxide; Arsenite; Arsenous oxide; As(OH)3; H2AsO3(-); H3AsO3; HAsO32-; TRIHYDROXYARSENITE(III); KEGG C06697, C13619; MetaCyc CPD-24318, CPD-24319, CPD-763; ChEBI 29242; BiGG aso3; obsolete
galactono-gamma-lactone (cpd26386): MetaCyc CPD0-2046
quinonoid dihydro-(6H)-biopterin (cpd26388): formula C10H14N4O3, charge 0, mass 238.0; SMILES CC(O)C(O)C1CN=c2[nH]c(N)cc(=O)c2=N1; InChIKey VOLPPYIYCGCKBU-UHFFFAOYSA-N; MetaCyc CPD0-2050
quinonoid dihydro-(6H)-neopterin (cpd26389): formula C9H13N5O4, charge 0, mass 255.0; SMILES Nc1nc2c(c(=O)[nH]1)=NC([C@H](O)[C@H](O)CO)CN=2; InChIKey OQQBPBZWMGTIFN-DUXHBQLLSA-N; synonyms 6,7-dihydroneopterin; MetaCyc CPD0-2051
quinonoid dihydro-(6H)-monapterin (cpd26390): MetaCyc CPD0-2052
ethylpyruvate (cpd26391): formula C5H8O3, charge 0, mass 116.0; SMILES CCOC(=O)C(C)=O; InChIKey XXRCUYVCPSWGCC-UHFFFAOYSA-N; MetaCyc CPD0-2053
ethylthioacetoacetate (cpd26392): formula C6H9O3S, charge -1, mass 162.0; SMILES CCSCC(=O)CC(=O)[O-]; InChIKey JAIDCXNRJUFBSP-UHFFFAOYSA-M; MetaCyc CPD0-2054
5-(4-hydroxyphenyl)-2,4-imidazolidinedione (cpd26393): formula C9H8N2O3, charge 0, mass 192.0; SMILES O=c1[nH]c(O)c(-c2ccc(O)cc2)[nH]1; InChIKey PDEFBXFFQLBZSX-UHFFFAOYSA-N; synonyms 5-(4-hydroxyphenyl)imidazolidine-2,4-dione; 5-(p-hydroxyphenyl)hydantoin; MetaCyc CPD0-2055
Glycine, N-(N-L-gamma-glutamyl-L-alanyl)- (cpd26394): formula C10H16N3O6, charge -1, mass 275.0; SMILES C[C@H](NC(=O)CC[C@H]([NH3+])C(=O)[O-])C(=O)NCC(=O)[O-]; InChIKey RPVCUZZJCXVVDW-WDSKDSINSA-M; synonyms (gamma-L-glutamyl-L-alanyl-glycine; N-(N-gamma-L-glutamyl-L-alanyl)-glycine; N-{(2S)-1-[(carboxymethyl)amino]-1-oxopropan-2-yl}-L-glutamine; Norophthalamic acid; gamma-Glu-Ala-Gly; gamma-Glutamyl-alanyl-glycine; gamma-L-glutamyl-L-alanyl-glycine; norophthalamic acid; MetaCyc CPD0-2056; reaction: ATP + Glycine + gamma-L-Glutamyl-D-alanine <=> ADP + Phosphate + H+ + Glycine, N-(N-L-gamma-glutamyl-L-alanyl)- (rxn60035)
2-amino-4-hydroxy-6-(L-threo-1,2,3-trihydroxypropyl)-7,8-dihydropteridine (cpd26395): formula C10H15N5O3, charge 0, mass 253.0; SMILES C[C@@H](C1=Nc2c(nc(N)[nH]c2=O)NC1)[C@H](O)CO; InChIKey QZOJYMPLANTYKQ-UJURSFKZSA-N; synonyms 2-amino-4-hydroxy-6-(L-threo-trihydroxypropyl)-7,8-dihydropteridine; MetaCyc CPD0-2057
hydroxyporphobilinogen (cpd26396): formula C10H11NO5, charge -2, mass 227.0; SMILES O=C([O-])CCc1c[nH]c(CO)c1CC(=O)[O-]; InChIKey ZQZFCNFBJDTDFY-UHFFFAOYSA-L; MetaCyc CPD0-2058
2,3,4-trihydroxybenzoate (cpd26397): formula C7H5O5, charge -1, mass 170.0; SMILES O=C([O-])c1ccc(O)c(O)c1O; InChIKey BRRSNXCXLSVPFC-UHFFFAOYSA-M; synonyms 4-Pyrogallolcarboxylic acid; 4-pyrogallolcarboxylic acid; Pyrogallolcarboxylic acid; pyrogallolcarboxylate; MetaCyc CPD0-2059
2,6-diaminopurine (cpd26398): formula C5H6N6, charge 0, mass 152.0; SMILES Nc1nc(N)c2[nH]cnc2n1; InChIKey MSSXOMSJDRHRMC-UHFFFAOYSA-N; synonyms 9H-purine-2,6-diamine; Z base; MetaCyc CPD0-2060
4-nitrophenyl-alpha-D-glucopyranoside (cpd26400): formula C12H15NO8, charge 0, mass 301.0; SMILES O=[N+]([O-])c1ccc(O[C@H]2O[C@H](CO)[C@@H](O)[C@H](O)[C@H]2O)cc1; InChIKey IFBHRQDFSNCLOZ-ZIQFBCGOSA-N; synonyms PNG; p-nitrophenyl-alpha-D-glucopyranoside; pNPalphaGlu; MetaCyc CPD0-2062